MNXR137761: homoserine lactonase

Reaction: L-homoserine (MNXM353) = homoserine lactone (MNXM7437) + H2O (WATER)
Not balanced or not checked.
Compounds:
- L-homoserine (MNXM353; chebi:57476), C4H9NO3, charge 0, SMILES [NH3+][C@@H](CCO)C(=O)[O-]
- homoserine lactone (MNXM7437; seedM:cpd16660)
- H2O (WATER; mnx:WATER), H2O, charge 0, SMILES [H]O[H]

The same reaction in each source database:
- ModelSEED rxn13845 (homoserine lactonase; HSLAC): H2O + homoserine lactone = L-Homoserine
